MNXR103064: Pyruvate synthase

Reaction: acetyl-CoA (MNXM1104266) + CO2 (MNXM13) + 2 Flavodoxin reduced (MNXM6271) = 2 Flavodoxin semi oxidized (MNXM145809) + pyruvate (MNXM23) + CoA (MNXM727276)
Not balanced or not checked.
Compounds:
- acetyl-CoA (MNXM1104266; chebi:57288), C23H34N7O17P3S, charge -4, SMILES CC(=O)SCCNC(=O)CCNC(=O)[C@H](O)C(C)(C)COP(=O)([O-])OP(=O)([O-])OC[C@H]1O[C@@H](N2C=NC3=C2N=CN=C3N)[C@H](O)[C@@H]1OP(=O)([O-])[O-]
- CO2 (MNXM13; chebi:16526), CO2, charge 0, SMILES O=C=O
- Flavodoxin reduced (MNXM6271; biggM:flxr)
- Flavodoxin semi oxidized (MNXM145809; biggM:flxso)
- pyruvate (MNXM23; chebi:15361), C3H3O3, charge -1, SMILES CC(=O)C(=O)[O-]
- CoA (MNXM727276; chebi:57287), C21H32N7O16P3S, charge -4, SMILES CC(C)(COP(=O)([O-])OP(=O)([O-])OC[C@H]1O[C@@H](N2C=NC3=C2N=CN=C3N)[C@H](O)[C@@H]1OP(=O)([O-])[O-])[C@@H](O)C(=O)NCCC(=O)NCCS

The same reaction in each source database:
- BiGG POR5 (Pyruvate synthase): Acetyl-CoA + CO2 CO2 + 2 Flavodoxin reduced + H+ = Coenzyme A + 2 Flavodoxin semi oxidized + Pyruvate
